cysB regulon
Pseudomonas aeruginosa PAO1, Abasy Atlas

Regulator gene: PA1754, transcriptional regulator CysB

Activated targets (17):
- algJ (PA3549), alginate o-acetyltransferase AlgJ: strong evidence
- algX (PA3546), alginate biosynthesis protein AlgX: strong evidence
- msuD (PA2356), methanesulfonate sulfonatase MsuD: strong evidence
- algG (PA3545), alginate-c5-mannuronan-epimerase AlgG: strong evidence
- cysH (PA1756), phosphoadenosine phosphosulfate reductase: strong evidence
- msuC (PA2355), FMNH2-dependent monooxygenase: strong evidence
- alg8 (PA3541), alginate biosynthesis protein Alg8: strong evidence
- algK (PA3543), alginate biosynthetic protein AlgK: strong evidence
- algI (PA3548), alginate o-acetyltransferase AlgI: strong evidence
- pvdS (PA2426), extracytoplasmic-function sigma-70 factor: strong evidence
- algL (PA3547), poly(beta-D-mannuronate) lyase: strong evidence
- alg44 (PA3542), alginate biosynthesis protein Alg44: strong evidence
- algA (PA3551), phosphomannose isomerase / guanosine 5'-diphospho-D-mannose pyrophosphorylase: strong evidence
- algF (PA3550), alginate o-acetyltransferase AlgF: strong evidence
- msuE (PA2357), NADH-dependent FMN reductase MsuE: strong evidence
- algD (PA3540), GDP-mannose 6-dehydrogenase AlgD: strong evidence
- algE (PA3544), Alginate production outer membrane protein AlgE: strong evidence

Repressed targets (2):
- cysB (PA1754), transcriptional regulator CysB: strong evidence
- retS (PA4856), RetS protein: strong evidence

Targets with both effects (1):
- mvfR (PA1003), transcriptional regulator MvfR: strong evidence
